SMN1: innate immunity interactions
Curated in InnateDB. Organism: Homo sapiens.

Complex of 4 interactors (physical association). coimmunoprecipitation, epithelial cell, cervical cancer cell line, PMID 11522829